Organism: Staphylococcus epidermidis (strain ATCC 12228 / FDA PCI 1200)

Sub-pathway: AMP from ADP
Step 1 of 1: Adenylate kinase, gene adk (SE_1802), UniProt Q8CRI0, EC 2.7.4.3
  AMP + ATP = 2 ADP [RHEA:12973]
  Location: Cytoplasm
  Evidence for the pathway: by sequence model

Sub-pathway: AMP from adenine
Step 1 of 1: Adenine phosphoribosyltransferase, gene apt (SE_1317), UniProt Q8CS95, EC 2.4.2.7
  AMP + diphosphate = 5-phospho-alpha-D-ribose 1-diphosphate + adenine [RHEA:16609]
  Location: Cytoplasm
  Evidence for the pathway: by sequence model

Pathway: AMP biosynthesis via salvage pathway (purine metabolism) in Staphylococcus epidermidis (strain ATCC 12228 / FDA PCI 1200).
